RHEA:62320: (+)-premalbrancheamide + FADH2 + chloride + O2 = (+)-isomalbrancheamide B + FAD + 2 H2O

Left side:
- (+)-premalbrancheamide [(+)-premalbrancheamide(1+)]: CHEBI:145658; formula C21H26N3O, charge 1; SMILES CC1(C)c2[nH]c3ccccc3c2C[C@@]23C[NH+]4CCC[C@]4(C[C@@H]12)C(=O)N3
- FADH2 [FADH2(2−)]: CHEBI:58307; formula C27H33N9O15P2, charge -2; SMILES Cc1cc2c(cc1C)N(C[C@H](O)[C@H](O)[C@H](O)COP(=O)([O-])OP(=O)([O-])OC[C@H]1O[C@@H](n3cnc4c(N)ncnc43)[C@H](O)[C@@H]1O)c1[nH]c(=O)[nH]c(=O)c1N2
- chloride: CHEBI:17996; formula Cl, charge -1; SMILES [Cl-]
- O2 [dioxygen]: CHEBI:15379; formula O2, charge 0; SMILES O=O
Right side:
- (+)-isomalbrancheamide B [(+)-isomalbrancheamide B(1+)]: CHEBI:145678; formula C21H25ClN3O, charge 1; SMILES CC1(C)c2[nH]c3ccc(Cl)cc3c2C[C@@]23C[NH+]4CCC[C@]4(C[C@@H]12)C(=O)N3
- FAD [FAD(3−)]: CHEBI:57692; formula C27H30N9O15P2, charge -3; SMILES Cc1cc2nc3c(=O)[n-]c(=O)nc-3n(C[C@H](O)[C@H](O)[C@H](O)COP(=O)([O-])OP(=O)([O-])OC[C@H]3O[C@@H](n4cnc5c(N)ncnc54)[C@H](O)[C@@H]3O)c2cc1C
- 2 x H2O [water]: CHEBI:15377; formula H2O, charge 0; SMILES O
Reaction SMILES (left to right): [H][C@@]12C[C@]34CCC[NH+]3C[C@@]1(CC1=C(NC3=CC=CC=C31)C2(C)C)NC4=O.CC1=CC2=C(C=C1C)N(C[C@H](O)[C@H](O)[C@H](O)COP(=O)([O-])OP(=O)([O-])OC[C@H]1O[C@@H](N3C=NC4=C3N=CN=C4N)[C@H](O)[C@@H]1O)C1=C(N2)C(=O)NC(=O)N1.[Cl-].O=O>>[H][C@@]12C[C@]34CCC[NH+]3C[C@@]1(CC1=C(NC3=CC=C(Cl)C=C31)C2(C)C)NC4=O.CC1=CC2=C(C=C1C)N(C[C@H](O)[C@H](O)[C@H](O)COP(=O)([O-])OP(=O)([O-])OC[C@H]1O[C@@H](N3C=NC4=C3N=CN=C4N)[C@H](O)[C@@H]1O)C1=NC(=O)[N-]C(=O)C1=N2.[H]O[H].[H]O[H]
Status: approved, chemically balanced.
Comment: RHEA:62320 part of RHEA:62296

Enzymes curated in Swiss-Prot (1 proteins, 1 organisms):
- Malbranchea aurantiaca: malA, Flavin-dependent halogenase malA (L0E155; physiological direction left-to-right; experimental; PMID:28777910)

Literature: PMID:28777910, PMID:31548667
